Ligand: EZR
Organism: Homo sapiens
Protein name: Ezrin

Receptors in cell-cell communication lists:
PDPN (Podoplanin): listed by ICELLNET v2; PMID 17046996
SLC9A1 (Sodium/hydrogen exchanger 1): listed by NicheNet v2